Protein complexes predicted from mass spectrometry experiments, hu.MAP 3.0, confidence level 6 of 6 (1 is the highest)
Organism: Homo sapiens

Complex 12361.1: UGT1A9, FUT1, RTL9, UGT1A7, UGT1A10, UGT1A8
Complex 12362.1: ANXA4, TBR1, UPP1
Complex 12363.1: ATXN1L, TGM2, DCAF15
Complex 12364.1: PIK3C2B, SH3D19, SH3YL1
Complex 12365.1: KCNA4, ZNF362, CCDC112
Complex 12366.1: HSPE1, DALRD3
Complex 12367.1: KIF5C, TRAK2, MYCL, KIF5B, KLC1, KIF5A, KLC3, SYNE4, KLC2, KLC4
Complex 12368.1: SSTR1, OR2S2, UBQLN4, UBQLN1
Complex 12369.1: FGL2, CYLD, SPATA2
Complex 12370.1: ARHGEF18, PLD6, MAGEE2
Complex 12371.1: SYCE3, CBFA2T2, CBFA2T3, OFD1, CENPE, RUNX1T1, MAP3K15, CEP128, SCLT1, KIFC3, PRDM14, PRDM12, PRDM6
Complex 12372.1: NXN, CGB2, SPACA9
Complex 12373.1: UTY, KMT2D, RARRES1, RPL38, PAXIP1, PAGR1, TPX2
Complex 12374.1: GNB3, CCDC146
Complex 12375.1: SUMO3, SUMO2, TDG, SAE1
Complex 12376.1: A0A5H1ZRP1, SYNJ1, AP1G1, AP1G2, AP2A2, COMT, AP2S1, AP1S2, AP1S1, AP2B1, AP1B1, RALBP1, ITSN1, MEA1, RUNDC3A, AP1AR, AAGAB, AFTPH, NECAP1, REPS2, REPS1, RUNDC3B, AP1S3, CCDC32, AP1M1, KIF13A, NECAP2, ITSN2, HEATR5B, EPS15L1, SYNRG, AP1M2
Complex 12377.1: ZIC3, ZNF737, HOXB3, FBN1, FBN2, FOXG1, ZXDB, LTBP1, ZFP41, NTN5, TKTL2, GGNBP2, ZNF408, ZNF331, CRIM1, FBLN5
Complex 12378.1: MTHFR, KCNG4, KCNB2, KCNF1
Complex 12379.1: TRIM13, TMEM130
Complex 12380.1: MAPK4, MAPK6, ASTL, MAPKAPK5
Complex 12381.1: RGS14, GNG11
Complex 12382.1: GUCY1A2, GUCY1A1, GUCY1B1, NOX5
Complex 12383.1: EIF4E1B, EIF4G3, EIF4EBP3, GIGYF1, EIF4E, EIF4EBP1, EIF4EBP2, EIF4ENIF1, ANGEL1
Complex 12384.1: DVL1, ZNF74, RNF187
Complex 12385.1: ZNRD2, DGKQ, ARHGEF5, TNK1, DUSP5, BBS10, SH3RF2, UHRF2, MTG1, TANC1, PIF1, PLEK2, SMARCAL1
Complex 12386.1: DEFA6, ZFPM1, HTATIP2
Complex 12387.1: UTF1, TAF3, UNC13D, MIGA2, CCDC91, LMAN1L, FOXJ3, ANGPTL3
Complex 12388.1: PF4, ACADM, ETFA, ETFB, NNT, ETFRF1, C8orf82
Complex 12389.1: SYT5, Q08AF8, SLBP
Complex 12390.1: O14598, METTL18, GRWD1
Complex 12391.1: ARMS2, ANXA13, BCL2L12
Complex 12392.1: FAM184A, LRRC61, PLEKHA1, DNAJC27
Complex 12393.1: HSPB6, MAP1B, NOXO1, CAPN10
Complex 12394.1: A0A5H1ZRP1, HIP1, PIK3C2A, GAK, SEC16A, PER1, SYNJ1, AP1G1, USO1, DNAJC6, AP1G2, SEC24D, AP2A2, EPN2, SYNGR4, SEC24A, SEC24B, STAMBP, AP2A1, PRKCB, SP1, CLTA, CLTB, COMT, EPS15, CSNK1A1, AMPH, NUMB, CLTCL1, AP2S1, SEC24C, SEC13, AP1S2, AP1S1, AP2B1, CLTC, OCRL, TNK2, GOLGA2, FCHO2, AP1B1, TROAP, PICALM, CLINT1, RALBP1, SEC23A, SEC23B, ITSN1, MEA1, AAK1, CRTC2, RUNDC3A, SACK1B, KIAA1217, AP1AR, SCYL2, AAGAB, AFTPH, CRTC3, SACK1H, NECAP1, TNRC6A, REPS2, DENND1A, SMAP2, STON2, AP2M1, REPS1, STAMBPL1, RUNDC3B, AP1S3, RBM14, PKP4, PKP2, CCDC32, AP1M1, KIF13A, ZNF106, WNK1, C10orf88, SRA1, RPRM, BMP2K, NECAP2, GTSE1, ITSN2, CALCOCO1, HEATR5B, EPS15L1, GULP1, VTI1B, TRPC5, SYNRG, TNRC6B, BTBD3, EPN1, AP1M2, NUMBL
Complex 12395.1: SLC9A1, STX5, TMEM266, HCN2
Complex 12396.1: SPAG7, RPL22, PLA2G4A
Complex 12397.1: MARVELD2, TTL, SPMAP2
Complex 12398.1: CSF3, MTCL3, HES3, B3GNT7, NRN1, ZDHHC7
Complex 12399.1: CCDC60, DHX38, FAM204A, RPS6KB2
Complex 12400.1: RECQL4, NLGN4X, NLGN1, NLGN4Y, NLGN3
